Curated chemical-gene interactions, Comparative Toxicogenomics Database
Organism: organism not stated

Interactions in context:
- the compound inhibits the reaction [GSTP1 protein binds to GSTP1 protein] (PMID 16401067)
- the compound inhibits the reaction [PRDX6 protein binds to PRDX6 protein] (PMID 16401067)

Compound: hexamethylene glycol (MeSH C027765)
